Relations of Homo sapiens FAM90A20 in Comparative Toxicogenomics Database, through Pathway Commons

FAM90A20 is affected by benzo[a]pyrene [PMID 27901495]; valproic acid [PMID 29154799].